MalR2 regulon
Streptococcus gallolyticus UCN34, RegPrecise 3

Biological process: Maltose utilization; Maltodextrin utilization
Effector: Maltose
Regulator family: LacI
Regulator locus tag: GALLO_0752
Regulog: MalR2 - Streptococcaceae
Regulator type: Transcription factor
Size: 1 genes in 1 operons
Method: comparative genomics reconstruction; positions are relative to the first gene's start codon

Regulated operons:
- GALLO_0751. Site: TAACTTAAACGTTTAAGTTA at -49 (score 7.6). Genes: GALLO_0751: Putative secreted protein.
